cry2 (ZFIN:ZDB-GENE-010426-6)
GO-CAM causal activity model. Organism: Danio rerio.

Annotated activities:
- cry2 acts causally upstream of or within response to temperature stimulus [direct assay: PMID 16176122]
- cry2 acts causally upstream of or within response to light stimulus [direct assay: PMID 16176122]
- cry2 acts causally upstream of or within negative regulation of DNA-templated transcription [direct assay: PMID 12354100]
Other statements:
- cry2 (located in cytoplasm) [direct assay: PMID 25630924]
- cry2 (located in nucleus) [direct assay: PMID 25630924]
- cry2 (part of transcription regulator complex) [physical interaction: PMID 12354100]